Protein serine (cpd12044) in ModelSEED biochemistry

formula C4H6N2O3R2, charge 0, mass 132.0; SMILES *NC(=O)[C@H](CO)NC(*)=O

Synonyms: Protein L-serine

KEGG C02189

Formed in:
- H2O + D-Galactosyl-3-(N-acetyl-beta-D-galactosaminyl)-L-serine <=> beta-D-Galactopyranosyl-(1->3)-N-acetyl-D-galactosamine + Protein serine (rxn39470)
- H2O + D-Galactosyl-3-(N-acetyl-beta-D-galactosaminyl)-L-serine <=> Protein serine + (Gal)1(GalNAc)1 (rxn39617)
Consumed in:
- Protein serine <=> [Protein]-D-serine (rxn06870, EC 5.1.1.16)
- Dolichyl D-xylosyl phosphate + Protein serine <=> H+ + Dolichyl phosphate + D-Xylosylprotein (rxn11568, EC 2.4.2.33)
- Protein serine + Dolichyl phosphate D-mannose <=> H+ + Dolichyl phosphate + O-D-Mannosylprotein (rxn11590, EC 2.4.1.109)
- UDP-N-acetyl-D-galactosamine + Protein serine <=> UDP + Tn antigen (rxn39520)
- UDP-xylose + Protein serine <=> UDP + (Xyl)1(Ser)1 (rxn39534)
- Protein serine + Dolichyl phosphate D-mannose <=> Dolichyl phosphate + (Man)1(Ser/Thr)1 (rxn39838)
- GDP-L-fucose + Protein serine <=> GDP + (LFuc)1(Ser/Thr)1 (rxn39936)
- UDP-N-acetylglucosamine + Protein serine <=> UDP + (GlcNAc)1(Ser/Thr)1 (rxn39945)
- UDP-glucose + Protein serine <=> UDP + (Glc)1(Ser)1 (rxn39946)